Pathway: glycerophospholipid metabolism
Organism: Pseudomonas putida (strain ATCC 47054 / DSM 6125 / CFBP 8728 / NCIMB 11950 / KT2440)

Class: Membrane lipid metabolism

Member: Glycerol-3-phosphate dehydrogenase [NAD(P)+], gene gpsA (PP_4169), UniProt Q88FC9, EC 1.1.1.94
  dihydroxyacetone phosphate + NADH + H(+) => sn-glycerol 3-phosphate + NAD(+) [RHEA:11092]
  dihydroxyacetone phosphate + NADPH + H(+) => sn-glycerol 3-phosphate + NADP(+) [RHEA:11096]
  Location: Cytoplasm
  Function: Catalyzes the reduction of the glycolytic intermediate dihydroxyacetone phosphate (DHAP) to sn-glycerol 3-phosphate (G3P), the key precursor for phospholipid synthesis.
  Evidence for the pathway: by sequence model
